MNXR135619: R07663

Reaction: 2 toluene-4-sulfonate + O2 = 2 sulfite + 2 4-methylphenol
Not balanced or not checked.
EC numbers: 1.14.13.-

The same reaction in each source database:
- ModelSEED rxn07478 (R07663): O2 + 4 H+ + 2 Tosylate = 2 Sulfite + 2 p-Cresol
